Possible Homo sapiens genes, matched automatically to the figure's text: GSDMD, CASP3, CASP8, CASP1, NLRC4, NLRP3

Caption: Molecular mechanisms of pyroptosis triggered by excess Cu. Excessive Cu influx through CTR1 leads to mitochondrial stress and activation of the caspase-3/GSDMD-dependent pyroptosis signaling pathway. GSDMD, downstream of caspase-3, forms an N-terminal domain that perforates the cell membrane, causing cell swelling, rupture, and release of inflammatory factors and DAMPs. Moreover, GSDMD is the effector protein of caspase-8/ASC/11, which undergoes cysteine cleavage to generate the N-terminal domain and promote pyroptosis. The GSDMD-dependent cell death pathway is mainly triggered by various aberrant signals, including the release of inflammatory factors that initiate a cascade of intracellular inflammatory responses (e.g., NF-κB).
Paper: The Cross-Communication of Cuproptosis and Regulated Cell Death in Human Pathophysiology. Kuan-Hao Tsui, et al. Int J Biol Sci. 2024;20(1):218-230. PMC10750287, F4
Pathway figure: Cross-Communication of Cuproptosis and Regulated Cell Death in Human Pathophysiology
